Mlycd, malonyl-CoA decarboxylase (Rattus norvegicus)
====================================================

Lipid-related gene in the LIPID MAPS Proteome Database (LMP012822). Gene ID 85239. UniProt Q920F5.

Synonyms: Mcd;
Map Location: 19q12
EC Number: 4.1.1.9
Summary: plays a role in malonyl-CoA catabolism [RGD, Feb 2006]
Biophysicochemical Properties: Kinetic parameters: KM=0.36 mM for malonyl-CoA ;
Catalytic Activity: Malonyl-CoA = acetyl-CoA + CO(2). {ECO:0000269 PubMed:10229677, ECO:0000269 PubMed:12297032, ECO:0000269 PubMed:16298369}.
Enzyme Regulation: Malonyl-CoA decarboxylase activity does not require any cofactors or divalent metal ions
Function: Catalyzes the conversion of malonyl-CoA to acetyl-CoA. In the fatty acid biosynthesis MCD selectively removes malonyl-CoA and thus assures that methyl-malonyl-CoA is the only chain elongating substrate for fatty acid synthase and that fatty acids with multiple methyl side chains are produced. In peroxisomes it may be involved in degrading intraperoxisomal malonyl-CoA, which is generated by the peroxisomal beta-oxidation of odd chain-length dicarboxylic fatty acids. Plays a role in the metabolic balance between glucose and lipid oxidation in muscle independent of alterations in insulin signaling. May play a role in controlling the extent of ischemic injury by promoting glucose oxidation. {ECO:0000269 PubMed:10947976, ECO:0000269 PubMed:15105298, ECO:0000269 PubMed:16298369}.
Pathway: Metabolic intermediate biosynthesis; acetyl-CoA biosynthesis; acetyl-CoA from malonyl-CoA: step 1/1.
Ptm: Acetylation at Lys-471 activates malonyl-CoA decarboxylase activity. Deacetylation at Lys-471 by SIRT4 represses activity, leading to promote lipogenesis (By similarity)
Ptm: Interchain disulfide bonds may form in peroxisomes (Potential). Interchain disulfide bonds are not expected to form in the reducing environment of the cytoplasm and mitochondria
Subcellular Location: Cytoplasm . Mitochondrion matrix . Peroxisome {ECO:0000250}. Peroxisome matrix . Note=Enzymatically active in all three subcellular compartments.
Subunit: Homotetramer. Dimer of dimers. The two subunits within a dimer display conformational differences suggesting that at any given moment, only one of the two subunits is competent for malonyl-CoA binding and catalytic activity. Under oxidizing conditions, can form disulfide-linked homotetramers (in vitro). Associates with the peroxisomal targeting signal receptor PEX5 (By similarity)
Tissue Specificity: Expressed in liver, heart, skeletal muscles and adipose tissues (at protein level). Ubiquitous. Strongly expressed in liver, kidney, heart, skeletal muscle and adipose tissues. Weakly expressed in brain. {ECO:0000269 PubMed:10229677, ECO:0000269 PubMed:10455107, ECO:0000269 PubMed:10947976, ECO:0000269 PubMed:12297032}.
KEGG pathways: AMPK signaling pathway; beta-Alanine metabolism; Metabolic pathways; Peroxisome; Propanoate metabolism
Reactome pathways: Metabolism; Metabolism of lipids and lipoproteins; Peroxisomal lipid metabolism
GO function: malonyl-CoA decarboxylase activity (IDA)
GO process: acetyl-CoA biosynthetic process (IDA); fatty acid biosynthetic process (IMP); fatty acid oxidation (IDA); malonyl-CoA catabolic process (ISS); positive regulation of fatty acid oxidation (ISS); regulation of fatty acid beta-oxidation (IDA); regulation of fatty acid oxidation (IMP); regulation of glucose metabolic process (IMP); response to ischemia (IMP)
GO component: cytoplasm (IDA); cytosol (IDA); mitochondrial matrix (IDA); mitochondrion (IDA); peroxisomal matrix (IDA); peroxisome (IDA)
Domains: Malonyl-CoA decarboxylase